# Russell-Silver syndrome
Organism: Homo sapiens
Source: DisGeNet, disease

Members (9):
CDKN1C, CSH1, FOXP2, GH2, IGF1, IGF1R, IGF2, IGFBP1, IGFBP3